Organism: Homo sapiens

Regulation collected from pathway and interaction resources:
FOXP3 (Forkhead box protein P3) regulates transcription of [this gene product] [HTRIdb; PMID 20554955]

Intercellular roles and location: cell surface, transmembrane, transporter

Target: SVOPL
Identifier: Q8N434
Protein name: Putative transporter SVOPL